References for The Synaptic Vesicle-Associated Ca2+ Channel, Flower (Flower) Family (TC 1.A.55)

Yao, C.K., Y.Q. Lin, C.V. Ly, T. Ohyama, C.M. Haueter, V.Y. Moiseenkova-Bell, T.G. Wensel, and H.J. Bellen. (2009). A synaptic vesicle-associated Ca2+ channel promotes endocytosis and couples exocytosis to endocytosis. Cell 138: 947-960.